MNXR132454: reaction in the MetaNetX namespace

Reaction: Caldesmon-caltropin(Ca2+) complex + Actin = Actin-caldesmon-caltropin(Ca2+) complex
Not balanced or not checked.
Compounds:
- Caldesmon-caltropin(Ca2+) complex (MNXM163767; sabiorkM:29609)
- Actin (MNXM164500; sabiorkM:20809)
- Actin-caldesmon-caltropin(Ca2+) complex (MNXM166877; sabiorkM:29614)

The same reaction in each source database:
- SABIO-RK 13910: Actin + Caldesmon-caltropin(Ca2+) complex = Actin-caldesmon-caltropin(Ca2+) complex
